demethylmenaquinol-8 biosynthesis II

Organisms with evidence: Chlamydia muridarum, Chlamydia trachomatis, Chlamydophila abortus, Chlamydophila caviae, Chlamydophila felis, Leptospira borgpetersenii, Leptospira interrogans, Streptomyces coelicolor, Streptomyces coelicolor A3(2), Thermus thermophilus, Thermus thermophilus HB8
Source: MetaCyc
The source copy stores no step order; order and directions below are inferred from shared metabolites.

Identifier: PWY-6262
Synonyms: demethylmenaquinone-8 biosynthesis II
Pathway class: Demethylmenaquinol-8 Biosynthesis
Part of: superpathway of menaquinol-8 biosynthesis II; superpathway of menaquinol-8 biosynthesis III
Expected taxonomic range: Archaea; Bacteria
References: PMID 6048777, 7462123, 7022156, 19557031, 17783315, 5005959, 4353869, 4202999, 23972005, 18801996, 19420717, 187454, 413478, 21489995, 5412037, 11153266, 6102980, 5418698

Summary:
General Background

Menaquinones (MK) and demethylmenaquinones (DMK) are low-molecular weight lipophilic components of the cytoplasmic membrane, found in many bacterial species. These quinones function as a reversible redox component of the electron transfer chain, mediating electron transfer between hydrogenases and cytochromes. Menaquinones have also been implicated in regulation, as they are necessary for sporulation and proper regulation of cytochrome formation in some Gram-positive bacteria [PMID 4353869, 4202999].

Most aerobic Gram-negative bacteria contain ubiquinone as the sole quinone, while most aerobic Gram-positive bacteria contain menaquinone and/or demethylmenaquinones as the main quinone. However, most of the anaerobic bacteria, regardless whether they are Gram-negative or Gram-positive, contain menaquinone or demethylmenaquinone as their main quinones. Some facultatively anaerobic bacteria, such as Escherichia coli, contain ubiquinone, menaquinone, and demethylmenaquinone, which they use under different growth conditions [PMID 11153266]. The main difference between these quinone molecules is their redox potential. For example, the redox potential for ubiquinone, demethylmenaquinone, and menaquinone has been measured as +112 mv, +36 mv, and -74 mv, respectively, in the bacterium Haemophilus parainfluenzae [PMID 187454].

Menaquinones are considered a vitamin (vitamin K2), since they are essential for animals, mostly for the posttranslational modification of certain proteins required for blood coagulation. Animals can not synthesize menaquinones, but usually receive a sufficient amount from bacteria growing in their intestines. In the absence of menaquinone or the related compound phylloquinone (vitamin K1) which is synthesized in plants, animals suffer from hemorrhage [Dam35]. Menaquinone was first isolated from putrefied fish meal by McKee in 1939 [PMID 17783315], and its structure resolved in 1958 [Isler58].

The biosynthesis of menaquinones is essentially identical to that of demethylmenaquinones, with one additional step, comprising the addition of a methyl group to the naphthoquinone ring. Many bacterial species do not have this methylase and produce demethylmenaquinone as their sole quinone [PMID 7022156].

All three quinones are synthesized from chorismate, an intermediate of aromatic amino acid biosynthesis. However, the pathways of (demethyl)menaquinone synthesis diverts from that for ubiquinones early on. Most organisms synthesize their menaquinones via isochorismate, although some organisms, including Helicobacter pylori, Campylobacter jejuni, Streptomyces coelicolor and Thermus thermophilus, synthesize menaquinones in alternative pathways, via futalosine or 6-amino-6-deoxyfutalosine [PMID 18801996, 21489995, 23972005].

Menaquinones are known to have side chains of different sizes in different organisms, and sometimes even within the same organism. The most common menaquinones contain 7, 8 and 9 isoprene units. However, menaquinones containing 4 [PMID 413478, 6048777], 5 [PMID 6048777, 5005959], 6 [PMID 5005959, 6102980, 5418698, 5412037], 10 [PMID 6102980, 7462123], 11 [PMID 6102980, 7462123], 12 [PMID 6102980], and 13 [PMID 6102980] isoprene units have been reported in bacteria.

About This Pathway

Most bacteria appear to synthesize menaquinone from chorismate by seven enzymes in a well characterized route (see superpathway of menaquinol-8 biosynthesis I). Recently an alternative pathway for the biosynthesis of menaquinone from chorismate has been identified in some bacteria, including Streptomyces coelicolor and Thermus thermophilus [PMID 18801996]. Initial analysis of sequenced genomes suggested that the pathway may be present in a variety of organisms, including the bacterial pathogens Campylobacter jejuni and Helicobacter pylori, and members of the genera Deltaproteobacteria, Epsilonproteobacteria, Firmicutes, Acidobacteria, Actinobacteria, Planctomycetes, Chlamydiae, Spirochaetes, Chloroflexi, Deinococcus, Thermus and Aquifex, as well as some Archaebacterial genera, including both Euryarchaeota and Crenarchaeota [PMID 19557031]. Further analysis revealed that the pathway in Campylobacter jejuni and Helicobacter pylori is somewhat different [PMID 21489995] (see demethylmenaquinol-8 biosynthesis III).

The pathway, which branches at chorismate, follows a different route, including the intermediate futalosine, an unusual nucleoside derivative consisting of inosine and o-substituted benzoate moieties. Several genes that encode enzymes in this pathway have been identified by mutagenesis [PMID 18801996], and the enzymes responsible for the steps leading from chorismate to 1,4-dihydroxy-6-naphthoate are known, although so far only one of them, futalosine hydrolase, has been characterized [PMID 19420717]. Several genes of Streptomyces coelicolor have been implicated in the steps of the later part of the pathway, leading from 1,4-dihydroxy-6-naphthoate to demethylmenaquinone-8. Even though their roles have not been verified yet, their sequence suggests prenylation, decarboxylation and methylation, similar to the conventional pathway [PMID 19557031].

Reactions in order:
1. all-trans-octaprenyl diphosphate + 1,4-dihydroxy-6-naphthoate => 6-carboxy-2-demethylmenaquinol-8 + diphosphate (EC 2.5.1.M27; RXN-22597)
   enzyme: 1,4-dihydroxy-6-naphthoate prenyltransferase, gene not recorded
2. 6-carboxy-2-demethylmenaquinol-8 + H+ => demethylmenaquinol-8 + CO2 (EC 4.1.1.M24; RXN-22598)
   enzyme: 6-carboxy-2-demethylmenaquinol decarboxylase, gene not recorded
